MXD3: pathway-derived functional interactions
Reactome functional interaction network. Organism: Homo sapiens.

- MXD3 is acted on by [expression control] E2F4.